Curated chemical-gene interactions, Comparative Toxicogenomics Database
Organism: Mus musculus

The compound results in increased activity of protein:
- Nr1i2, Nr1i3 (PMID 16919048)

Interactions in context:
- the compound inhibits the reaction [Cocaine results in increased expression of CYP1A1 protein] (PMID 11856816)
- the compound inhibits the reaction [Cocaine results in increased expression of CYP2J2 protein] (PMID 11856816)
- the compound inhibits the reaction [Cocaine results in increased expression of TNF protein] (PMID 11856816)

Effects on cell and tissue processes:
- the compound inhibits the reaction [Dacarbazine results in increased apoptotic process], in Intestine, Small, Epithelium (PMID 10753191)
- the compound inhibits the reaction [4-(N-methyl-N-nitrosamino)-1-(3-pyridyl)-1-butanone results in increased DNA methylation], in Lung (PMID 1893372)

Compound: Metyrapone (MeSH D008797)
